Relations of Homo sapiens PDE6A in KEGG, through Pathway Commons
These relations were computed from reaction records, so a cited paper may support only one of the underlying steps.

PDE6A catalyses a step that precedes the step catalysed by ACSL4; ACSM5; ACSS2; ADPGK; ASNS; ASS1; CARNS1; FBP1; HLCS; LIPT1; NADSYN1; PPCS; SEPHS1; SLC27A5.